Organism: Escherichia coli K-12 MG1655
General function: integral component of membrane

Protein: Uncharacterized protein YfgG (yfgG, b2504, UniProt P64545)